An enzyme

Reaction
* nitrilotriacetate + FMNH2 + H+ + O2 = iminodiacetate + glyoxylate + FMN + H2O

Reactions in KEGG
* Nitrilotriacetic acid + Reduced FMN + Oxygen <=> Iminodiacetate + Glyoxylate + FMN + H2O (R09798)

Substrates
* nitrilotriacetate; FMNH2; H+; O2

Products
* iminodiacetate; glyoxylate; FMN; H2O

This enzyme is nitrilotriacetate monooxygenase.
EC 1.14.14.10
Class: Oxidoreductases > Acting on paired donors, with incorporation or reduction of molecular oxygen > With reduced flavin or flavoprotein as one donor, and incorporation of one atom of oxygen into the other donor
Systematic name: nitrilotriacetate,FMNH2:oxygen oxidoreductase (glyoxylate-forming)

Comment
* Requires Mg2+. The enzyme from Aminobacter aminovorans (previously Chelatobacter heintzii) is part of a two component system that also includes EC 1.5.1.42 (FMN reductase), which provides reduced flavin mononucleotide for this enzyme.

Orthologs
* nitrilotriacetate monooxygenase (ntaA, nmoA, K20147)

History
* EC 1.14.14.10 created 2011

References
* Uetz T et al. Purification and characterization of a two-component monooxygenase that hydroxylates nitrilotriacetate from "Chelatobacter" strain ATCC 29600. J Bacteriol 174:1179-88 (1992) PMID:1735711
* Knobel HR et al. Cloning and characterization of the genes encoding nitrilotriacetate monooxygenase of Chelatobacter heintzii ATCC 29600. J Bacteriol 178:6123-32 (1996) PMID:8892809
* Xu Y et al. Cloning, sequencing, and analysis of a gene cluster from Chelatobacter heintzii ATCC 29600 encoding nitrilotriacetate monooxygenase and NADH:flavin mononucleotide oxidoreductase. J Bacteriol 179:1112-6 (1997) PMID:9023192
